DNA replication regulator SLD2
KEGG ortholog K10729
Symbol: SLD2

[Genes in model organisms]
* Saccharomyces cerevisiae (budding yeast): SLD2
* Schizosaccharomyces pombe (fission yeast): drc1
